PAS complex
Type: complex
Organism: Homo sapiens
Identifier: SIGNOR-C190
Members: VAC14, FIG4, PIKFYVE

Targets:
1. PAS complex (complex) up-regulates Multivesicular_body_assembly (phenotype) (indirect). PMID 17556371
2. PAS complex (complex) up-regulates the quantity of 1,2-dioctanoyl-sn-glycero-3-phospho-(1D-myo-inositol-3,5-bisphosphate)(5-) (small molecule) by chemical modification. PMID 17556371
3. PAS complex (complex) down-regulates the quantity of 1-phosphatidyl-1D-myo-inositol 3-phosphate (small molecule) by chemical modification. PMID 18950639